# TPP regulon

Organism: Staphylococcus aureus subsp. aureus N315
Source: RegPrecise 3
Regulator type: RNA regulatory element
Size: 7 genes in 2 operons
Method: comparative genomics reconstruction; positions are relative to the first gene's start codon

Regulated operons:
- ykoE-ykoD-ykoC. Element: TCGCACACACTAGGG... at -178 (score 72.4). Genes: ykoE (SA0929): Substrate-specific component YkoE of thiamin-regulated ECF transporter for HydroxyMethylPyrimidine; ykoD (SA0928): Duplicated ATPase component YkoD of energizing module of thiamin-regulated ECF transporter for HydroxyMethylPyrimidine; ykoC (SA0927): Transmembrane component YkoC of energizing module of thiamin-regulated ECF transporter for HydroxyMethylPyrimidine.
- tenA-thiD-thiM-thiE. Element: AAGGAACTACTAGGG... at -183 (score 76.9). Genes: tenA (SA1897): 4-amino-5-aminomethyl-2-methylpyrimidine hydrolase TenA; thiD (SA1896): Phosphomethylpyrimidine kinase (EC 2.7.4.7); thiM (SA1895): Hydroxyethylthiazole kinase (EC 2.7.1.50); thiE (SA1894): Thiamin-phosphate pyrophosphorylase (EC 2.5.1.3).

Biological process: Thiamine biosynthesis
Effector: Thiamine pyrophosphate
Regulator family: RF00059
Regulog: TPP - Staphylococcaceae
